# lung cancer

Organism: Homo sapiens
Source: PhosphoSitePlus disease-associated sites

Proteins with increased modification (4):
- CDCA8 (cell division cycle associated 8): T278-p increased; S275-p increased; PMID 17483322
- HMGA1 (high mobility group AT-hook 1): S99-p increased (involved in lung cancer cell proliferation); PMID 29038488
- RASSF1 (Ras association domain family member 1): S203-p increased; PMID 19276349
- SP1 (Sp1 transcription factor): T739-p increased; PMID 22266860

Proteins with decreased modification (2):
- YAP1 (Yes1 associated transcriptional regulator): S127-p decreased; PMID 21060948
- ZNF322 (zinc finger protein 322): S391-p decreased; PMID 28581525

Proteins with other changes (1):
- EPHA2 (EPH receptor A2): S897-p  (co-localized with RSK, associated with overall survival of lung cancer patients); PMID 26158630
